Candidate Homo sapiens genes, from OCR of the figure and alias matching: LGR4, LGR5, ZNRF3, APC, DAAM1, CTNNB1, PORCN, LEF1

Caption: WNT pathaway signaling. Schematic representation of canonical (β-catenin dependent) and non-canonical (β-catenin independent) WNT signaling. WNT ligand interaction with FZD receptors together with LRP5/6 co-receptors inhibits the activity of the “destruction complex” (composed by Axin, APC, CK1 and GSK3β), allowing the stabilization of β-catenin, its translocation into the nucleus and the transcriptional activation of target genes. The activation of the non-canonical pathway involves additional co-receptors (e.g. ROR1 and ROR2) and is mediated by small GTPases RhoA, Daam1 and ROCK, acting on cytoskeleton remodelling, or PLC, JNK and NFAT, acting on transcriptional activity. Further layers of regulation of the pathway are exerted at the level of WNT ligands modification/secretion (mainly through PRCN), engagement of additional activator proteins (Norrin, Syndecans, RSPO, LGR4/5, ZNRF3) or the presence of antagonists (DKK, WIF, sFRPs). Compounds under clinical evaluation are indicated next to the appropriate target. Images have been created with Servier Medical Art (https://smart.servier.com/).
Paper: WNT Signaling in Hematological Malignancies. Michela Frenquelli, et al. Front Oncol. 2020;10:615190. PMC7779757, F1
Pathway figure: WNT pathaway signaling
